Rtfc (4931414P19Rik) Regulates in vitro Thyroid Differentiation and in vivo Thyroid Function - PMID:28230092 - KRC
GO-CAM causal activity model. Organism: Mus musculus.

Activities in causal order:
1. activity of 4931414P19Rik [PMID 28230092]
   is causally upstream of or within step 2 (cell differentiation) [PMID 28230092]
2. cell differentiation
   part of: thyroid gland development [PMID 28230092]
3. activity of 4931414P19Rik [PMID 28230092]
   is causally upstream of or within step 4 (positive regulation of gene expression) [PMID 28230092]
4. positive regulation of gene expression
   input: Tpo [PMID 28230092]
   occurs in: thyroid gland [PMID 28230092]

Gene products: 4931414P19Rik, Tpo